A drug

[Properties]
Formula: C22H30Cl2N2O2. CH4SO3
Exact mass: 520.1565
Mol weight: 521.50

[Efficacy]
Analgesic

[Targets]
OPRK1

[Pathways of the targets]
Neuroactive ligand-receptor interaction (hsa04080)

[Class]
Neuropsychiatric agent
DG01564  Opioid receptor agonist
DG01562  kappa-Opioid receptor agonist

Name of this drug: Spiradoline mesylate (USAN)
KEGG drug D05907

[Classification]
Drug groups > Neuropsychiatric agent > DG01564  Opioid receptor agonist > DG01562  kappa-Opioid receptor agonist
Target-based classification of drugs > G Protein-coupled receptors > Rhodopsin family > Opioid > OPRK1

[Cross-references]
CAS: 87173-97-5
PubChem: 47207565
LigandBox: D05907
